One lipid class (a kind of Ganglioside), from SwissLipids.
SMILES: O[C@H](*)[C@H](CO[*])NC(*)=O

Together, these records describe Ganglioside Gb3.